Malonyl-CoA biosynthesis in Prochlorococcus marinus (strain MIT 9301)

Class: Lipid metabolism

Sub-pathway: malonyl-CoA from acetyl-CoA
Step 1 of 1: Acetyl-coenzyme A carboxylase carboxyl transferase subunit alpha, gene accA (P9301_05601), UniProt A3PBQ8, EC 2.1.3.15
  N(6)-carboxybiotinyl-L-lysyl-[protein] + acetyl-CoA = N(6)-biotinyl-L-lysyl-[protein] + malonyl-CoA [RHEA:54728]
  Location: Cytoplasm
  Evidence for the pathway: by sequence model
Step 1 of 1: Acetyl-coenzyme A carboxylase carboxyl transferase subunit beta, gene accD (P9301_08451), UniProt A3PCJ3, EC 2.1.3.15
  N(6)-carboxybiotinyl-L-lysyl-[protein] + acetyl-CoA = N(6)-biotinyl-L-lysyl-[protein] + malonyl-CoA [RHEA:54728]
  Cofactors: Zn(2+)
  Location: Cytoplasm
  Evidence for the pathway: by sequence model
